pentadecanoic acid
Rattus norvegicus, Comparative Toxicogenomics Database, MeSH C117025

Effects on cell and tissue processes:
- [Vorinostat affects fatty acid metabolic process] which results in decreased abundance of pentadecanoic acid, in Serum (PMID 28084089)
- [lard affects regulation of fatty acid metabolic process] which affects the abundance of pentadecanoic acid, in Mammary Glands, Animal (PMID 26115784)
